MNXR168307: reaction in the MetaNetX namespace

Reaction: UDP-N-acetyl-alpha-D-galactosamine + a ganglioside GM3 = UDP + a ganglioside GM2 + H(+)
Mass and charge balanced.
Compounds:
- UDP-N-acetyl-alpha-D-galactosamine (MNXM1100890; chebi:67138), C17H25N3O17P2, charge -2, SMILES CC(=O)N[C@H]1[C@@H](OP(=O)([O-])OP(=O)([O-])OC[C@H]2O[C@@H](N3C=CC(=O)NC3=O)[C@H](O)[C@@H]2O)O[C@H](CO)[C@H](O)[C@@H]1O
- a ganglioside GM3 (MNXM114649; chebi:79210), C27H43N2O21*2, charge -1, SMILES [*]C(=O)N[C@@H](CO[C@@H]1O[C@H](CO)[C@@H](O[C@@H]2O[C@H](CO)[C@H](O)[C@H](O[C@]3(C(=O)[O-])C[C@H](O)[C@@H](NC(C)=O)[C@H]([C@H](O)[C@H](O)CO)O3)[C@H]2O)[C@H](O)[C@H]1O)[C@@H]([*])O
- UDP (MNXM1102128; chebi:58223), C9H11N2O12P2, charge -3, SMILES O=C1C=CN([C@@H]2O[C@H](COP(=O)([O-])OP(=O)([O-])[O-])[C@@H](O)[C@H]2O)C(=O)N1
- a ganglioside GM2 (MNXM1371023; chebi:79218), C35H56N3O26*2, charge -1, SMILES [*]C(=O)N[C@@H](CO[C@@H]1O[C@H](CO)[C@@H](O[C@@H]2O[C@H](CO)[C@H](O[C@@H]3O[C@H](CO)[C@H](O)[C@H](O)[C@H]3NC(C)=O)[C@H](O[C@]3(C(=O)[O-])C[C@H](O)[C@@H](NC(C)=O)[C@H]([C@H](O)[C@H](O)CO)O3)[C@H]2O)[C@H](O)[C@H]1O)[C@@H]([*])O
- H(+) (MNXM1; mnx:PROTON), H, charge 1, SMILES [H+]

The same reaction in each source database:
- Rhea 43268: a ganglioside GM3 + UDP-N-acetyl-alpha-D-galactosamine = a ganglioside GM2 + UDP + H(+)
